SynGO synapse annotation of Slc6a1
Organism: Rattus norvegicus
Type: Gene Ontology causal activity model
Rationale: The paper quantitatively describes the distribution of GAT-1 and GAT-3 at the rat cortex using pre-embedding peroxidase labeling and postimbedding immunogold labeling. Figure 2: electron microscopy images of peroxidase-based immunoreactivity in preembedded material of cortical layers 2-3. In figure 2e dendritic labeling is evident. Figure 2I quantifies the fraction of profiles where immunoreactivity was observed in axons or dendrites. Figure 4a-g expands this analysis . In 4D,E example images of immunoreactivity in axon terminals, perisynaptic astrocytic processes and post-synaptic elements are shown. In figure 4g a quantification of fraction of profiles where immunoreactivity was observed in the above-mentioned cellular compartments, with a further division into symmetric and asymmetric synapses. Taken together, the data supports a postsynaptic localization of GAT-1.. Experimental description: 'A quantitative analysis of cellular and synaptic localization of GAT-1 and GAT-3 in rat neocortex'. 'Animals and tissue preparation Adult male albino rats (200-225 g; n = 7; Sprague-Dawley, Charles River, Milan, Italy) were used.'
Gene products: Slc6a1

Annotated activities:
1. activity of Slc6a1 [PMID 24368619]
   occurs in: postsynaptic membrane (part of cerebral cortex) [PMID 24368619]